Fhod1 (MGI:MGI:2679008)
Organism: Mus musculus
Type: Gene Ontology causal activity model

Annotated activities:
- Fhod1 acts causally upstream of or within nuclear migration [mutant phenotype: PMID 7988697]
- Fhod1 acts causally upstream of or within establishment of centrosome localization [mutant phenotype: PMID 24880667]
Other statements:
- Fhod1 (located in intercalated disc (part of heart)) [direct assay: PMID 25125170]